Equation: 3-methylbutan-1-ol + NADP(+) = 3-methylbutanal + NADPH + H(+)
Participants:
- 3-methylbutan-1-ol [isoamylol]: CHEBI:15837; formula C5H12O, charge 0; SMILES CC(C)CCO
- NADP(+) [NADP(3−)]: CHEBI:58349; formula C21H25N7O17P3, charge -3; SMILES NC(=O)c1ccc[n+]([C@@H]2O[C@H](COP(=O)([O-])OP(=O)([O-])OC[C@H]3O[C@@H](n4cnc5c(N)ncnc54)[C@H](OP(=O)([O-])[O-])[C@@H]3O)[C@@H](O)[C@H]2O)c1
- 3-methylbutanal: CHEBI:16638; formula C5H10O, charge 0; SMILES CC(C)CC=O
- NADPH [NADPH(4−)]: CHEBI:57783; formula C21H26N7O17P3, charge -4; SMILES NC(=O)C1=CN([C@@H]2O[C@H](COP(=O)([O-])OP(=O)([O-])OC[C@H]3O[C@@H](n4cnc5c(N)ncnc54)[C@H](OP(=O)([O-])[O-])[C@@H]3O)[C@@H](O)[C@H]2O)C=CC1
- H(+) [hydron]: CHEBI:15378; formula H, charge 1; SMILES [H+]
Reaction SMILES (left to right): CC(C)CCO.NC(=O)C1=CC=C[N+]([C@@H]2O[C@H](COP(=O)([O-])OP(=O)([O-])OC[C@H]3O[C@@H](N4C=NC5=C4N=CN=C5N)[C@H](OP(=O)([O-])[O-])[C@@H]3O)[C@@H](O)[C@H]2O)=C1>>[H]C(=O)CC(C)C.NC(=O)C1=CN([C@@H]2O[C@H](COP(=O)([O-])OP(=O)([O-])OC[C@H]3O[C@@H](N4C=NC5=C4N=CN=C5N)[C@H](OP(=O)([O-])[O-])[C@@H]3O)[C@@H](O)[C@H]2O)C=CC1.[H+]
Status: approved, chemically balanced.
Specific form of: a primary alcohol + NADP(+) = an aldehyde + NADPH + H(+) (RHEA:15937)

Enzymes curated in Swiss-Prot (3 proteins, 1 organisms):
- Saccharomyces cerevisiae (strain ATCC 204508 / S288c) (Baker's yeast): ADH7 (P25377; physiological direction right-to-left; experimental; PMID:12423374); ADH6 (Q04894; experimental; PMID:11742541); GRE2 (Q12068; physiological direction right-to-left; experimental; PMID:16999827)

Literature: PMID:9327572

Enzyme classification: EC 1.1.1.265, 3-methylbutanal reductase
Gene Ontology function: GO:0052675 3-methylbutanal reductase (NADPH) activity
Cross-references: MetaCyc 1.1.1.265-RXN; KEGG R05686
Rhea entry RHEA:18525.
